MNXR102983: Phospholipase A1 (phosphatidylglycerol, n-C14:1) (periplasm)

Reaction: (9E)-tetradecenoic acid + 2-Acyl-sn-glycero-3-phosphoglycerol (n-C14:1) = Phosphatidylglycerol (ditetradec-7-enoyl, n-C14:1) + H2O
Mass and charge balanced.

The same reaction in each source database:
- BiGG PLIPA1G141pp (Phospholipase A1 (phosphatidylglycerol, n-C14:1) (periplasm)): 2-Acyl-sn-glycero-3-phosphoglycerol (n-C14:1) + H+ + Tetradecenoate (n-C14:1) = H2O H2O + Phosphatidylglycerol (ditetradec-7-enoyl, n-C14:1)
